Compound: 6-Hydroxycyclohex-1-ene-1-carbonyl-CoA
KEGG compound C06749
Also called: 6-Hydroxycyclohex-1-enecarbonyl-CoA; 6-Hydroxycyclohex-1-ene-1-carboxyl-CoA

Properties:
Formula: C28H44N7O18P3S
Exact mass: 891.1676
Mol weight: 891.67

Reactions:
6-Hydroxycyclohex-1-ene-1-carbonyl-CoA + NAD+ <=> 6-Oxocyclohex-1-ene-1-carbonyl-CoA + NADH + H+ (R05581, EC 1.1.1.368)
Cyclohexa-1,5-diene-1-carbonyl-CoA + H2O <=> 6-Hydroxycyclohex-1-ene-1-carbonyl-CoA (R05597, EC 4.2.1.100)
6-Hydroxycyclohex-1-ene-1-carbonyl-CoA + H2O <=> 2,6-Dihydroxycyclohexane-1-carbonyl-CoA (R05602, EC 4.2.1.-)

Pathways:
Benzoate degradation (map00362)
Metabolic pathways (map01100)
Microbial metabolism in diverse environments (map01120)
Degradation of aromatic compounds (map01220)

Modules:
Benzoyl-CoA degradation, benzoyl-CoA => 3-hydroxypimeloyl-CoA (M00541)

Classification:
Lipids > FA  Fatty acyls > FA07 Fatty esters > FA0705 Fatty acyl CoAs

Cross-references:
PubChem: 8970
ChEBI: 15505
LIPIDMAPS: LMFA07050271
NIKKAJI: J2.764.054K
